TRAF5 (Homo sapiens): relations recorded in Comparative Toxicogenomics Database
Pathway Commons computed the links between genes from records about chemicals. Many just mean that two genes share a chemical or a treatment in the cited papers.

TRAF5 has its expression controlled by ESR2 [PMID 19059307].
TRAF5 is affected by (-)-epigallocatechin 3-gallate [PMID 22079256]; 17beta-estradiol [PMID 21826169]; Aflatoxin B2 alpha [PMID 30157460]; Arsenic [PMID 19962721]; Arsenic Trioxide [PMID 17530438]; CGP 52608 [PMID 28238834]; Copper [PMID 20971185]; N(alpha)-methyl-L-tryptophan [PMID 31054353]; N-methyl-4-phenylpyridinium [PMID 24810058]; acrylamide [PMID 32763439]; aflatoxin B1 [PMID 27153756]; all-trans-retinoic acid [PMID 21934132, 23724009, 33167477]; aristolochic acid A [PMID 33212167]; benzo[a]pyrene [PMID 27901495, 30157460, 32234424]; benzo[a]pyrene diol epoxide I [PMID 19150397, 20382639]; bisphenol A [PMID 21826169]; copper(II) chloride [PMID 17211630]; ethanol [PMID 23378141]; fluoride salt [PMID 19962721]; folic acid [PMID 23378141]; gallic acid [PMID 34408198]; methyl methanesulfonate [PMID 23649840]; o-anisidine [PMID 28089782]; paclitaxel [PMID 15000894]; paracetamol [PMID 26690555].
TRAF5 is affected by potassium chromate [PMID 22079256]; raloxifene hydrochloride [PMID 19059307]; sarin [PMID 19522546]; silver molecular entity [PMID 30096344]; tamibarotene [PMID 17229644]; tamoxifen [PMID 19059307]; thimerosal [PMID 27188386]; valproic acid [PMID 28001369, 29154799].
TRAF5 is in a complex with RORA.